EC 4.1.99.12: 3,4-dihydroxy-2-butanone-4-phosphate synthase (BRENDA) (part 2 of 2)
Reaction: D-ribulose 5-phosphate = formate + L-3,4-dihydroxybutan-2-one 4-phosphate

Protein in Mycobacterium tuberculosis: ribBA (A5U2B7) [Singh 2011, Singh 2013]
Natural substrates and products in Mycobacterium tuberculosis: D-ribulose 5-phosphate -> formate + L-3,4-dihydroxybutan-2-one 4-phosphate [Singh 2013]
Metals and ions in Mycobacterium tuberculosis: Mg2+ (essential for catalytic activity and in stabilization of the substrate) [Singh 2013]; the GTP cyclohydrolase II subunit has also bound Zn2+ ions [Singh 2013]
Function in Mycobacterium tuberculosis: an essential bifunctional 3,4-dihydroxy-2-butanone 4-phosphate synthase/GTP cyclohydrolase II (DHBPS/GCHII) enzyme from Mycobacterium tuberculosis, Mtb-ribA2. The enzyme is composed of two conformationally different molecules of Mtb-ribA2 in the asymmetric unit that form a dimer via their GCHII domains. DHBPS and GCHII functional homodimers form a long helical-like oligomer, but the enzyme exists as a dimer in solution. The DHBPS subunit possesses an active-site loop1, a substrate channelling loop2, and a pH-sensitive loop3, structure comparisons, overview [Singh 2013]
Subunits in Mycobacterium tuberculosis: homodimer (between pH 6.0-9.0, gel filtration) [Singh 2011]; monomer (below pH 5.0 enzyme forms an inactive monomer in solution, gel filtration) [Singh 2011]; dimer (two conformationally different molecules of Mtb-ribA2 in the asymmetric unit that form a dimer via their GCHII domains. DHBPS and GCHII functional homodimers form a long helical-like oligomer, but the enzyme exists as a dimer in solution, isolated subunit Mtb-GCHII is a dimer while Mtb-DHBPS exists as amonomer in solution. The N-terminal DHBPS domain of Mtb-ribA2 shows an alpha + beta fold consisting of a central eight-stranded beta-sheet (beta1-beta8) surrounded by seven helices (alpha1-7alpha7)) [Singh 2013]
pH optimum in Mycobacterium tuberculosis: 7.5 (assay at, maximal activity) [Singh 2011]; 8 (assay at) [Singh 2013]
pH range in Mycobacterium tuberculosis: 5-9 (enzyme loses activity below pH 5.0 and above pH 9.0) [Singh 2011]; 5 (below pH 5.0 enzyme forms an inactive monomer in solution. The functional activity of Mtb-DHBPS and its dimeric state can be restored by increasing the pH between 6.0 and 9.0) [Singh 2011]
Temperature optimum in Mycobacterium tuberculosis: 37 °C (assay at) [Singh 2011]
Crystal structure in Mycobacterium tuberculosis: three crystal structures of Mtb-DHBPS domain in complex with phosphate and glycerol at pH 6.0, with sulfate at pH 4.0 and with zinc and sulfate at pH 4.0 are determined at 1.8, 2.06 and 2.06 A resolution, respectively [Singh 2011]; purified recombinant bifunctional enzyme, sitting drop vapour diffusion method, mixing of 0.001 ml of 20-25 mg/ml protein in 20 mM Tris-HCl pH 8.0, 150 mM NaCl, 1 mM DTT, with 0.001 ml of reservoir solutioncontaining 0.1 M Na HEPES pH 7.5, 15%(w/v) PEG 8000, equilibration against 0.04 ml reservoir solution, 20°C, 2-4 days, X-ray diffraction structure determination and analysis at 3.0 A resolution [Singh 2013]
Cloning in Mycobacterium tuberculosis: expressed in Escherichia coli [Singh 2011]; recombinant expression of His-tagged DHBPS and GCHII domains of MtbribA2 in Escherichia coli strain BL21 (DE3) [Singh 2013]
Purification in Mycobacterium tuberculosis: using Ni-NTA chromatography [Singh 2011]; recombinant His-tagged DHBPS and GCHII domains from Escherichia coli strain BL21 (DE3) by nickel affinity chromatography and gel filtration [Singh 2013]
Names used in Mycobacterium tuberculosis: 3,4-dihydroxy 2-butanone-4-phosphate synthase [Singh 2011]; Mtb-DHBPS [Singh 2011]; ribA2 (gene name, bi-bifunctional enzyme with DHBPS and GTPCH-II domains at N- and C-termini, respectively) [Singh 2011]; DHBPS [Singh 2013]; DHBPS/GCHII [Singh 2013]; Mtb-ribA2 [Singh 2013]

Protein in Meyerozyma guilliermondii: i.e. Pichia guilliermondii [Volk 1990, Volk 1991]
Reaction and mechanism in Meyerozyma guilliermondii: D-ribulose 5-phosphate = formate + L-3,4-dihydroxybutan-2-one 4-phosphate (catalytic mechanism) [Volk 1991]
Natural substrates and products in Meyerozyma guilliermondii: D-ribulose 5-phosphate -> formate + L-3,4-dihydroxy-2-butanone-4-phosphate (a step in the formation of the riboflavin precursor, 6,7-dimethyl-8-ribityllumazine, from 5-amino-6-ribitylamino-2,4(1H,3H)-pyrimidinedione requiring a phosphorylated 4-carbon intermediate, designated as compound X) [Volk 1990]; D-ribulose 5-phosphate -> formate + L-3,4-dihydroxy-2-butanone-4-phosphate (a step in the formation of the riboflavin precursor, 6,7-dimethyl-8-ribityllumazine, from 5-amino-6-ribitylamino-2,4(1H,3H)-pyrimidinedione requiring a phosphorylated 4-carbon intermediate, designated as compound X, analysis of the riboflavin biosynthetic pathway, overview) [Volk 1991]
Substrates and products in Meyerozyma guilliermondii: D-ribulose 5-phosphate -> formate + L-3,4-dihydroxy-2-butanone-4-phosphate (product: product identification by NMR and CD spectroscopy) [Volk 1990]; D-ribulose 5-phosphate -> formate + L-3,4-dihydroxy-2-butanone-4-phosphate (carbon atoms 1-3 of the enzyme product correspond to carbon atoms 1-3 of the substrate, whereas C-4 of the product stems from C-6 of the substrate. Carbon atom 4 of the substrate is released as formate together with the hydrogen atom attached to it. The skeletal rearrangement which leads to the loss of C-4 and the direct linkage between C-3 and C-6 of the substrate is an intramolecular reaction, the hydrogen atom at C-3 of the enzyme product is introduced from solvent water; product: product identification by GC-MS) [Volk 1991]
Metals and ions in Meyerozyma guilliermondii: Mg2+ (required for activity) [Volk 1990]; Mg2+ [Volk 1991]
Inhibitors (-) in Meyerozyma guilliermondii: EDTA (complete inhibition, reversible by Mg2+) [Volk 1990]
Specific activity in Meyerozyma guilliermondii: 14 µmol/min/mg (purified enzyme) [Volk 1990]
Subunits in Meyerozyma guilliermondii: monomer (1 * 24000, SDS-PAGE) [Volk 1990]
Molecular weight in Meyerozyma guilliermondii: 24000 Da (1 * 24000, SDS-PAGE) [Volk 1990]; 30000 Da (gel filtration) [Volk 1990]
pH optimum in Meyerozyma guilliermondii: 7.5 (assay at) [Volk 1990]; 7 (assay at) [Volk 1991]
Temperature optimum in Meyerozyma guilliermondii: 37 °C (assay at) [Volk 1990, Volk 1991]
Purification in Meyerozyma guilliermondii: native enzyme to homogeneity, by anion and cation exchange chromatography, hydroxyapatite chromatography, and gel filtration [Volk 1990]
Names used in Meyerozyma guilliermondii: L-3,4-dihydroxy-2-butanone-4-phosphate synthase [Volk 1990]; L-3,4-dihydroxy-2-butanone 4-phosphate synthase [Volk 1991]

Protein in Salmonella enterica subsp. enterica serovar Typhimurium: ribB (P66032) [Kumar 2010]
Substrates and products in Salmonella enterica subsp. enterica serovar Typhimurium: D-ribulose 5-phosphate -> formate + L-3,4-dihydroxy-2-butanone-4-phosphate [Kumar 2010]
Metals and ions in Salmonella enterica subsp. enterica serovar Typhimurium: Hg2+ (moderate activity) [Kumar 2010]; Mg2+ (highest activity) [Kumar 2010]; Ni2+ (moderate activity) [Kumar 2010]
KM in Salmonella enterica subsp. enterica serovar Typhimurium: 0.116 mM for D-ribulose 5-phosphate (37°C, pH 7.5, Vmax: 199 nmol/min/mg) [Kumar 2010]
Subunits in Salmonella enterica subsp. enterica serovar Typhimurium: homodimer (gel filtration, 2 * 23310) [Kumar 2010]
Molecular weight in Salmonella enterica subsp. enterica serovar Typhimurium: 23310 Da (calculated from cDNA) [Kumar 2010]; 23640 Da (MALDI) [Kumar 2010]; 50000 Da (gel filtration, dimer in solution) [Kumar 2010]
pH optimum in Salmonella enterica subsp. enterica serovar Typhimurium: 7.5 (assay at) [Kumar 2010]
Temperature optimum in Salmonella enterica subsp. enterica serovar Typhimurium: 37 °C (assay at) [Kumar 2010]
Crystal structure in Salmonella enterica subsp. enterica serovar Typhimurium: the crystal structures of Salmonella DHBPS in complex with sulfate, D-ribulose 5-phosphate and sulfate-zinc ion is determined at a resolution of 2.80, 2.52, and 1.86 A, respectively. Analysis of these crystal structures reveals that the acidic loop (residues 34-39) responsible for the acid-base catalysis is disordered in the absence of substrate or metal ion at the active site. Upon binding either substrate or sulfate and metal ions, the acidic loop becomes stabilized, adopts a closed conformation and interacts with the substrate [Kumar 2010]
Cloning in Salmonella enterica subsp. enterica serovar Typhimurium: expressed in Escherichia coli as a His-tagged fusion protein [Kumar 2010]
Purification in Salmonella enterica subsp. enterica serovar Typhimurium: using Ni-NTA chromatography [Kumar 2010]
Names used in Salmonella enterica subsp. enterica serovar Typhimurium: 3,4-dihydroxy-2-butanone-4-phosphate synthase [Kumar 2010]; DHBPS [Kumar 2010]; ribB [Kumar 2010]

Protein in Pyricularia grisea: studied in [Liao 2000, Liao 2002]
Reaction and mechanism in Pyricularia grisea: D-ribulose 5-phosphate = formate + L-3,4-dihydroxybutan-2-one 4-phosphate (active site structure and catalytic mechanism, modeling of the substrate ribulose 5-phosphate bound in the active site with the phosphate group anchored at the sulfate site and the placement of the ribulose group guided by the glycerol site, the catalytic reaction involves residues Asp41, Cys66, and Glu174, and the Asp99-His136 dyad) [Liao 2002]
Natural substrates and products in Pyricularia grisea: D-ribulose 5-phosphate -> formate + L-3,4-dihydroxy-2-butanone-4-phosphate [Liao 2000, Liao 2002]
Substrates and products in Pyricularia grisea: the position of the metal cofactors and the substrates phosphate group are further stabilized by an extensive hydrogen-bond and salt-bridge network, overview [Liao 2002]
Metals and ions in Pyricularia grisea: Mg2+ (required, two Mg2+ cations that bind to the oxygen substituents of the C2, C3, C4, and phosphate groups of the substrate, the side chains of Glu37 and His153, and water molecules) [Liao 2002]; Mn2+ (binding structure, overview) [Liao 2002]; the position of the metal cofactors and the substrates phosphate group are further stabilized by an extensive hydrogen-bond and salt-bridge network, overview [Liao 2002]; sulfate (binding structure at the active site, overview) [Liao 2002]; Zn2+ (binding structure, overview) [Liao 2002]
Subunits in Pyricularia grisea: dimer (determination of the active sites in the homodimer, crystal structure, overview) [Liao 2002]
Crystal structure in Pyricularia grisea: purified recombinnat enzyme divalent cation free, soaked in Zn2+ or soaked in Mg2+, hanging drop vapor diffusion method, room temperature, 0.001 ml of 7 mg/ml protein in 50 mM Tris-HCl, pH 7.5, is mixed with 0.001 ml well solution containing 24-30% PEG monomethyl ether, 0.2 M Li2SO4, and 0.1 M MES-NaOH, pH 6.0-6.5, 1 week-3 months, rectangular plates, X-ray diffraction structure determination and analysis at 1.5 A, 1.0 A, and 1.8 A resolution, respectively [Liao 2000]; purified recombinant enzyme, crystallization of different enzyme complexes: E-SO42-, E-SO42-Mg2+, E-SO42-Mn2+, E-SO42-Mn2+-glycerol, and E-SO42-Zn2+ complexes with X-ray diffraction structure determination and and analysis at resolutions that extend to 1.55 A, 0.98 A, 1.60 A, 1.16 A, and 1.00 A, respectively, divalent cation-free enzyme from 24-30% PEG 5000 monomethyl ether, 0.2 M Li2SO4, and 0.1 M MES-NaOH, pH 6.0-6.5, by the hanging drop vapor diffusion method, to prepare divalent cation-containing crystals, 200 mM MgCl2, 200 mM MnCl2, or 200 mM zinc acetate are added to the crystals for 8-16 h in soaking solutions of the well solutions omitting Li2SO4 and 4% higher in the concentration of PEG 5000 monomethyl ether [Liao 2002]
Cloning in Pyricularia grisea: cloning by functional complementation of an Escherichia coli DS knockout mutant, expression in Escherichia coli strain BL21(DE3) [Liao 2000]; expression in Escherichia coli [Liao 2002]
Purification in Pyricularia grisea: recombinant enzyme from Escherichia coli strain BL21(DE3) by anion exchange and hydroxylapatite chromatography, followed by ultrafiltration [Liao 2000]
Names used in Pyricularia grisea: dihydroxybutanone phosphate synthase [Liao 2000]

Protein in Saccharomyces cerevisiae: gene RIB3, wild-type strain W303-1A [Jin 2003]
Natural substrates and products in Saccharomyces cerevisiae: D-ribulose 5-phosphate -> formate + L-3,4-dihydroxy-2-butanone-4-phosphate [Jin 2003]; the enzyme is involved in the riboflavin biosynthetic pathway, but has a second unrelated function in expression of mitochondrial respiration [Jin 2003]
Localisation in Saccharomyces cerevisiae: cytosol (mainly) [Jin 2003]; mitochondrion (in the intermembrane space, possibly associated with the outer membrane, minor enzyme portion) [Jin 2003]; subcellular localization analysis, overview [Jin 2003]
Variants in Saccharomyces cerevisiae: A137T (naturally occuring Rib3 mutant which is partially deficient in cytochromes a, a3, and cytochrome b, the respiratory defect elicited by this mutation cannot be explained by a flavin insufficiency based on the following evidence: 1. growth of the aE280/U1 on respiratory substrates is not rescued by exogenous riboflavin, 2. the levels of flavin nucleotides are not significantly different in the mutant and wild type, phenotype, overview) [Jin 2003]; construction of RIB3 disruption mutants, restoration by riboflavin of growth of a rib3 deletion mutant on glucose but not glycerol/ethanol, phenotype, overview [Jin 2003]
Subunits in Saccharomyces cerevisiae: x * 28000, SDS-PAGE, x * 22500, about, sequence calculation [Jin 2003]
Molecular weight in Saccharomyces cerevisiae: 22500 Da (x * 28000, SDS-PAGE, x * 22500, about, sequence calculation) [Jin 2003]; 28000 Da (x * 28000, SDS-PAGE, x * 22500, about, sequence calculation) [Jin 2003]
Cloning in Saccharomyces cerevisiae: gene RIB3, expression of the wild-type gene restores the ability to respire in the aE280/U1 pet mutant A137T of Saccharomyces cerevisiae, which is partially deficient in cytochromes a, a3, and cytochrome b [Jin 2003]
Names used in Saccharomyces cerevisiae: DHBP synthase [Jin 2003]; dihydroxybutanone phosphate synthase [Jin 2003]; Rib3 [Jin 2003]

Protein in Bacillus subtilis: gene ribA [Huembelin 1999]
Reaction and mechanism in Bacillus subtilis: D-ribulose 5-phosphate = formate + L-3,4-dihydroxybutan-2-one 4-phosphate (RibA is a bifunctional enzyme possessing 3,4-dihydroxy-2-butanone 4-phosphate synthase activity located in the N-terminal half of the protein and GTP cyclohydrolase II activity, EC 3.5.4.25, of the C-terminal domain, overview) [Huembelin 1999]
Natural substrates and products in Bacillus subtilis: D-ribulose 5-phosphate -> formate + L-3,4-dihydroxy-2-butanone-4-phosphate (rate-limiting step in riboflavin biosynthesis) [Huembelin 1999]; RibA is the rate limiting enzyme in an industrial riboflavin producing strain [Huembelin 1999]
Substrates and products in Bacillus subtilis: D-ribulose 5-phosphate -> formate + L-3,4-dihydroxy-2-butanone-4-phosphate [Huembelin 1999]; RibA is a bifunctional enzyme possessing 3,4-dihydroxy-2-butanone 4-phosphate synthase activity located in the N-terminal half of the protein and GTP cyclohydrolase II activity, EC 3.5.4.25, of the C-terminal domain, overview [Huembelin 1999]
Metals and ions in Bacillus subtilis: Mg2+ [Huembelin 1999]
Inhibitors (-) in Bacillus subtilis: EDTA [Huembelin 1999]
Variants in Bacillus subtilis: an additional single copy of the ribA gene introduced into the sacBlocus of the riboflavin production strain and constitutive expression from the medium strength vegI promoter leads to improved riboflavin titers and yields of riboflavin on glucose of up to 25%, strain VB2XL1, both enzymatic activities of RibA, the 3,4-dihydroxy-2-butanone 4-phosphate synthase activity located in the N-terminal half of the protein and the GTP cyclohydrolase II activity of the C-terminal domain, are necessary for the improved riboflavin productivity, method, overview [Huembelin 1999]
pH optimum in Bacillus subtilis: 8 (assay at) [Huembelin 1999]
Temperature optimum in Bacillus subtilis: 37 °C (assay at) [Huembelin 1999]
Cloning in Bacillus subtilis: overexpression in strain 1012 by gene insertion in the sacB locus [Huembelin 1999]
Application in Bacillus subtilis: synthesis (the enzyme is essential for industrial riboflavin production by Bacillus subtilis overproducing strains, overview) [Huembelin 1999]
Names used in Bacillus subtilis: cf. EC 3.5.4.25 [Huembelin 1999]; ribA [Huembelin 1999]

Protein in Escherichia coli K-12: ribB (P0A7J0) (gene ribB) [Richter 1997]
Reaction and mechanism in Escherichia coli K-12: D-ribulose 5-phosphate = formate + L-3,4-dihydroxybutan-2-one 4-phosphate (catalytic mechanism) [Richter 1997]
Natural substrates and products in Escherichia coli K-12: D-ribulose 5-phosphate -> formate + L-3,4-dihydroxy-2-butanone-4-phosphate (the enzyme is important in the riboflavin biosynthesis, the riboflavin precursor, 6,7-dimethyl-8-ribityllumazine, is formed by condensation of 5-amino-6-ribitylamino-2,4(1H,3H)-pyrimidinedione (1) with 3,4-dihydroxy-2-butanone 4-phosphate, overview) [Richter 1997]
Substrates and products in Escherichia coli K-12: D-ribulose 5-phosphate -> formate + L-3,4-dihydroxy-2-butanone-4-phosphate (substrate preparation, overview) [Richter 1997]
Cofactors in Escherichia coli K-12: no cofactor required [Richter 1997]
Metals and ions in Escherichia coli K-12: Mg2+ (required) [Richter 1997]
Inhibitors (-) in Escherichia coli K-12: EDTA (complete inhibition) [Richter 1997]
Specific activity in Escherichia coli K-12: 0.283 µmol/min/mg (purified recombinant enzyme, assay method development, overview) [Richter 1997]
Subunits in Escherichia coli K-12: x * 23251, recombinant enzyme, mass spectrometry [Richter 1997]
Molecular weight in Escherichia coli K-12: 23251 Da (x * 23251, recombinant enzyme, mass spectrometry) [Richter 1997]
pH optimum in Escherichia coli K-12: 7.5 (assay at) [Richter 1997]
Temperature optimum in Escherichia coli K-12: 37 °C (assay at) [Richter 1997]
Cloning in Escherichia coli K-12: gene ribB, overexpression in an rib-defective mutant strain [Richter 1997]
Purification in Escherichia coli K-12: native enzyme by anion and cation exchange chromatography, hydroxyapatite chromatography, and gel filtration, to homogeneity, recombinant enzyme from the overexpressing strain by anion exchange chromatography and gel filtration [Richter 1997]
Names used in Escherichia coli K-12: DHBP synthase [Richter 1997]

Protein in Lycium chinense: W0FER2 (cv. Cheongmyeong) [Tuan 2014]
Natural substrates and products in Lycium chinense: D-ribulose 5-phosphate -> formate + L-3,4-dihydroxybutan-2-one 4-phosphate [Tuan 2014]
Function in Lycium chinense: metabolism (the bifunctional GTP cyclohydrolase II/3,4-dihydroxy-2-butanone 4-phosphate synthase (LcRIBA) catalyzes 2 initial reactions in riboflavin biosynthetic pathway) [Tuan 2014]
Source tissue in Lycium chinense: flower [Tuan 2014]; fruit (green and red) [Tuan 2014]; leaf (highest enzyme expression level) [Tuan 2014]; real-time PCR expression analysis in different organs of the plant, transcription of LcRIBA is the highest in the leaves, moderate in the roots, stem, and flowers, and weak in the green and red fruits [Tuan 2014]; root [Tuan 2014]; stem [Tuan 2014]
Cloning in Lycium chinense: LcRIBA, sequence comparisons, quantitative real-time PCR expression analysis [Tuan 2014]
Names used in Lycium chinense: bifunctional GCHYII/DHBP [Tuan 2014]; bifunctional GTP cyclohydrolase II/3,4-dihydroxy-2-butanone 4-phosphate synthase [Tuan 2014]; LcRIBA [Tuan 2014]

Protein in Fusarium oxysporum f. sp. fragariae: Fragaria x ananassa cv. Camarosa [Fang 2014]
Natural substrates and products in Fusarium oxysporum f. sp. fragariae: D-ribulose 5-phosphate -> formate + L-3,4-dihydroxybutan-2-one 4-phosphate [Fang 2014]
Metals and ions in Fusarium oxysporum f. sp. fragariae: Mg2+ (required) [Fang 2014]
Function in Fusarium oxysporum f. sp. fragariae: physiological function (3,4-dihydroxy-2-butanone 4-phosphate synthase is associated with riboflavin biosynthesis. The enzyme belongs to the proteins of great potential as Fusarium oxysporum f. sp. fragariae (Fof) virulence factors) [Fang 2014]
Localisation in Fusarium oxysporum f. sp. fragariae: cytosol [Fang 2014]
Source tissue in Fusarium oxysporum f. sp. fragariae: different Fusarium oxysporum f. sp. fragariae (Fof) isolates with different virulence efficiency to strawberry, at the proteome level, in combination with their differences in mycelial growth, conidial production and germination, overview. Comparative proteome analyses reveal substantial differences in mycelial proteomes between Fof isolates, proteomic analysis and hierarchical clustering [Fang 2014]; mycelium [Fang 2014]
Subunits in Fusarium oxysporum f. sp. fragariae: x * 38600, SDS-PAGE, x * 25600, about, sequence calculation [Fang 2014]
pI in Fusarium oxysporum f. sp. fragariae: 5.4 (sequence calculation) [Fang 2014]; 5.6 (isoelectric focusing) [Fang 2014]
Names used in Fusarium oxysporum f. sp. fragariae: DHBP synthase [Fang 2014]

Protein in Nicotiana benthamiana: studied in [Asai 2010]
Substrates and products in Nicotiana benthamiana: D-ribulose 5-phosphate -> formate + L-3,4-dihydroxy-2-butanone-4-phosphate [Asai 2010]
Function in Nicotiana benthamiana: malfunction (silencing NbRibA compromises hypersensitive response cell death, NO and ROS production, and induced high susceptibility to oomycete Phytophthora infestans and ascomycete Colletotrichum orbiculare. Compromised radical production and hypersensitive response cell death induced by INF1 in NbRibA-silenced leaves is rescued by adding riboflavin, FMN or FAD) [Asai 2010]
Variants in Nicotiana benthamiana: E154D (DBPS activity is abolished) [Asai 2010]
pH optimum in Nicotiana benthamiana: 8 (assay at) [Asai 2010]
Temperature optimum in Nicotiana benthamiana: 37 °C (assay at) [Asai 2010]
Cloning in Nicotiana benthamiana: expressed in Escherichia coli [Asai 2010]
Purification in Nicotiana benthamiana: using Ni-NTA chromatography [Asai 2010]
Names used in Nicotiana benthamiana: NbRibA (bifunctional enzyme: guanosine triphosphate cyclohydrolase II/3,4-dihydroxy-2-butanone-4-phosphate synthase) [Asai 2010]

Protein in Arabidopsis thaliana Col-0: RIBA1 (P47924), RIBA2 (Q6NLQ7) (RIBA1 (P47924): isozyme AtRIBA1, gene At5g64300; RIBA2 (Q6NLQ7): isozyme AtRIBA2, gene At2g22450) [Hiltunen 2012]
Natural substrates and products in Arabidopsis thaliana Col-0: D-ribulose 5-phosphate -> formate + L-3,4-dihydroxybutan-2-one 4-phosphate [Hiltunen 2012]
Substrates and products in Arabidopsis thaliana Col-0: D-ribulose 5-phosphate -> formate + L-3,4-dihydroxybutan-2-one 4-phosphate (isozyme AtRIBA1) [Hiltunen 2012]; D-ribulose 5-phosphate -> formate + L-3,4-dihydroxybutan-2-one 4-phosphate (isozyme AtRIBA2) [Hiltunen 2012]

Protein in Escherichia coli W3110 / ATCC 27325: studied in [Picollelli 2000]
Natural substrates and products in Escherichia coli W3110 / ATCC 27325: D-ribulose 5-phosphate -> formate + L-3,4-dihydroxy-2-butanone-4-phosphate (step in biosynthesis of vitamin B2, riboflavin) [Picollelli 2000]
Substrates and products in Escherichia coli W3110 / ATCC 27325: D-ribulose 5-phosphate -> formate + L-3,4-dihydroxy-2-butanone-4-phosphate [Picollelli 2000]

Protein in Vibrio cholerae serotype O1 ATCC 39315 / El Tor Inaba N16961: ribB (Q9KKP2) [Islam 2015]
Natural substrates and products in Vibrio cholerae serotype O1 ATCC 39315 / El Tor Inaba N16961: D-ribulose 5-phosphate -> formate + L-3,4-dihydroxybutan-2-one 4-phosphate [Islam 2015]
Substrates and products in Vibrio cholerae serotype O1 ATCC 39315 / El Tor Inaba N16961: substrate binding structures, overview [Islam 2015]

Protein in Mycobacterium tuberculosis H37Ra / ATCC 25177: ribBA (A5U2B7) [Singh 2013]
Natural substrates and products in Mycobacterium tuberculosis H37Ra / ATCC 25177: D-ribulose 5-phosphate -> formate + L-3,4-dihydroxybutan-2-one 4-phosphate [Singh 2013]

Protein in Streptococcus pneumoniae TIGR 4: ribAB (A0A0H2UN41) (gene Sp0176) [Li 2013]
Natural substrates and products in Streptococcus pneumoniae TIGR 4: D-ribulose 5-phosphate -> formate + L-3,4-dihydroxybutan-2-one 4-phosphate [Li 2013]

Protein in Escherichia coli K-12 / MG1655: ribB (P0A7J0) [Xu 2015]
Natural substrates and products in Escherichia coli K-12 / MG1655: D-ribulose 5-phosphate -> formate + L-3,4-dihydroxybutan-2-one 4-phosphate [Xu 2015]

Protein in Escherichia coli TG1: studied in [Isarankura-Na-Ayudhya 2009]

Protein in no activity in Homo sapiens: studied in [Islam 2015]

References:
[Liao 2000] Liao, D.I.; Viitanen, P.V.; Jordan, D.B. Cloning, expression, purification and crystallization of dihydroxybutanone phosphate synthase from Magnaporthe grisea (2000), Acta Crystallogr. Sect. D, 56, 1495-1497.
[Picollelli 2000] Picollelli, M.A.; Viitanen, P.V.; Jordan, D.B. Spectrophotometric determination of 3,4-dihydroxy-2-butanone-4-phosphate synthase activity (2000), Anal. Biochem., 287, 347-349.
[Liao 2002] Liao, D.I.; Zheng, Y.J.; Viitanen, P.V.; Jordan, D.B. Structural definition of the active site and catalytic mechanism of 3,4-dihydroxy-2-butanone-4-phosphate synthase (2002), Biochemistry, 41, 1795-1806.
[Volk 1990] Volk, R.; Bacher, A. Studies on the 4-carbon precursor in the biosynthesis of riboflavin. Purification and properties of L-3,4-dihydroxy-2-butanone-4-phosphate synthase (1990), J. Biol. Chem., 265, 19479-19485.
[Volk 1991] Volk, R.; Bacher, A. Biosynthesis of riboflavin. Studies on the mechanism of L-3,4-dihydroxy-2-butanone 4-phosphate synthase (1991), J. Biol. Chem., 266, 20610-20618.
[Jin 2003] Jin, C.; Barrientos, A.; Tzagoloff, A. Yeast dihydroxybutanone phosphate synthase, an enzyme of the riboflavin biosynthetic pathway, has a second unrelated function in expression of mitochondrial respiration (2003), J. Biol. Chem., 278, 14698-14703.
[Huembelin 1999] Huembelin, M.; Griesser, V.; Keller, T.; Schurter, W.; Haiker, M.; Hohmann, H.P.; Ritz, H.; Richter, G.; Bacher, A.; Van Loon, A.P.G.M. GTP cyclohydrolase II and 3,4-dihydroxy-2-butanone 4-phosphate synthase are rate-limiting enzymes in riboflavin synthesis of an industrial Bacillus subtilis strain used for riboflavin production (1999), J. Indust. Microbiol. Biotechnol., 22, 1-7.
[Richter 1997] Richter, G.; Krieger, C.; Volk, R.; Kis, K.; Ritz, H.; Gotze, E.; Bacher, A. Biosynthesis of riboflavin: 3,4-dihydroxy-2-butanone-4-phosphate synthase (1997), Methods Enzymol., 280, 374-382.
[Isarankura-Na-Ayudhya 2009] Isarankura-Na-Ayudhya, P.; Isarankura-Na-Ayudhya, C.; Treeratanapaiboon, L.; Kasikun, K.; Thipkeaw, K.; Prachayasittikul, V. Proteomic profiling of Escherichia coli in response to heavy metals stress (2009), Eur. J. Sci. Res., 25, 679-688.
[Singh 2011] Singh, M.; Kumar, P.; Karthikeyan, S. Structural basis for pH dependent monomer-dimer transition of 3,4-dihydroxy 2-butanone-4-phosphate synthase domain from Mycobacterium tuberculosis (2011), J. Struct. Biol., 174, 374-384.
[Asai 2010] Asai, S.; Mase, K.; Yoshioka, H. A key enzyme for flavin synthesis is required for nitric oxide and reactive oxygen species production in disease resistance (2010), Plant J., 62, 911-924.
[Kumar 2010] Kumar, P.; Singh, M.; Gautam, R.; Karthikeyan, S. Potential anti-bacterial drug target: structural characterization of 3,4-dihydroxy-2-butanone-4-phosphate synthase from Salmonella typhimurium LT2 (2010), Proteins, 78, 3292-3303.
[Singh 2013] Singh, M.; Kumar, P.; Yadav, S.; Gautam, R.; Sharma, N.; Karthikeyan, S. The crystal structure reveals the molecular mechanism of bifunctional 3,4-dihydroxy-2-butanone 4-phosphate synthase/GTP cyclohydrolase II (Rv1415) from Mycobacterium tuberculosis (2013), Acta Crystallogr. Sect. D, 69, 1633-1644.
[Hiltunen 2012] Hiltunen, H.M.; Illarionov, B.; Hedtke, B.; Fischer, M.; Grimm, B. Arabidopsis RIBA proteins: two out of three isoforms have lost their bifunctional activity in riboflavin biosynthesis (2012), Int. J. Mol. Sci., 13, 14086-14105.
[Li 2013] Li, J.; Hua, Z.; Miao, L.; Jian, T.; Wei, Y.; Shasha, Z.; Shaocheng, Z.; Zhen, G.; Hongpeng, Z.; Ailong, H.; Deqiang, W. The crystal structure and biochemical properties of DHBPS from Streptococcus pneumoniae, a potential anti-infective target for Gram-positive bacteria (2013), Protein Expr. Purif., 91, 161-168.
[Xu 2015] Xu, Z.; Lin, Z.; Wang, Z.; Chen, T. Improvement of the riboflavin production by engineering the precursor biosynthesis pathways in Escherichia coli (2015), Chin. J. Chem. Engin., 23, 1834-1839 .
[Islam 2015] Islam, Z.; Kumar, A.; Singh, S.; Salmon, L.; Karthikeyan, S. Structural basis for competitive inhibition of 3,4-dihydroxy-2-butanone-4-phosphate synthase from Vibrio cholerae (2015), J. Biol. Chem., 290, 11293-11308 .
[Fang 2014] Fang, X.; Barbetti, M.J. Differential protein accumulations in isolates of the strawberry wilt pathogen Fusarium oxysporum f. sp. fragariae differing in virulence (2014), J. Proteomics, 108, 223-237 .
[Tuan 2014] Tuan, P.A.; Zhao, S.; Kim, J.K.; Kim, Y.B.; Yang, J.; Li, C.H.; Kim, S.J.; Arasu, M.V.; Al-Dhabi, N.A.; Park, S.U. Riboflavin accumulation and molecular characterization of cDNAs encoding bifunctional GTP cyclohydrolase II/3,4-dihydroxy-2-butanone 4-phosphate synthase, lumazine synthase, and riboflavin synthase in different organs of Lycium chinense plant (2014), Molecules, 19, 17141-17153 .